Curated chemical-gene interactions, Comparative Toxicogenomics Database
Organism: Homo sapiens

The compound results in increased secretion of protein:
- CCL2, CCL22, CCL3, CCL4, CCL7, CXCL8, IL1B, IL6, TNF (PMID 24885771)

The compound results in increased expression of protein:
- CCL3, CCL4, CXCL1 (PMID 35872045)
- CXCL8, ICAM1 (PMID 21439359)
- MMP7, TIMP2 (PMID 24885771)

The compound results in increased expression of mRNA:
- BCL2 (PMID 33554279)

The compound affects the activity of protein:
- CASP3 (PMID 33554279)

The compound results in increased expression of protein modified form:
- CASP3 (PMID 33554279)

The compound results in increased activity of protein:
- CASP9 (PMID 33554279)

The compound results in decreased activity of protein:
- CAT (PMID 19699289)

The compound analog results in increased expression of protein:
- H2AX (PMID 27270449)

The compound analog results in increased cleavage of protein:
- PARP1 (PMID 27270449)

Interactions in context:
- bromotetrandrine promotes the reaction [[the compound co-treated with ferrous oxide co-treated with Daunorubicin] results in increased expression of BAX protein] (PMID 19421372)
- bromotetrandrine promotes the reaction [[the compound co-treated with ferrous oxide co-treated with Daunorubicin] results in increased expression of CASP3 protein] (PMID 19421372)
- the compound inhibits the reaction [lipopolysaccharide, E coli O55-B5 results in increased secretion of CCL3 protein] (PMID 36416909)
- [Benzo(a)pyrene co-treated with the compound] results in increased activity of GSR protein (PMID 11033230)
- Oxygen deficiency inhibits the reaction [the compound analog results in increased expression of H2AX protein] (PMID 27270449)
- the compound inhibits the reaction [lipopolysaccharide, E coli O55-B5 results in increased secretion of IL12B protein] (PMID 36416909)

Effects on cell and tissue processes:
- the compound analog results in increased apoptotic chromosome condensation, in Lung, Cell Line, Tumor (PMID 27270449)
- the compound analog results in decreased apoptotic process, in Neutrophils (PMID 24291037)
- the compound analog results in increased cell death, in Lung, Cell Line, Tumor (PMID 27270449)
- Oxygen deficiency affects the reaction [the compound analog results in increased cell death], in Lung, Cell Line, Tumor (PMID 27270449)
- the compound results in increased import across plasma membrane, in Caco-2 Cells (PMID 33554279)
- the compound results in increased negative regulation of mitochondrial membrane potential, in Caco-2 Cells (PMID 33554279)
- the compound results in increased negative regulation of mitochondrial membrane potential, in Hepatocytes, Cell Line, Tumor (PMID 33554279)
- the compound analog results in increased negative regulation of mitotic cell cycle, in Lung, Cell Line, Tumor (PMID 27270449)
- Oxygen deficiency affects the reaction [the compound analog results in increased negative regulation of mitotic cell cycle], in Lung, Cell Line, Tumor (PMID 27270449)
- the compound results in decreased positive regulation of apoptotic process, in Neutrophils (PMID 35872045)
- the compound results in increased positive regulation of cytokine production involved in immune response, in Monocytes, Cell Line (PMID 24885771)
- the compound results in increased positive regulation of macrophage migration, in Monocytes, Cell Line (PMID 24885771)

Compound: ferric oxide (MeSH C000499)
